MNXR96237: Betaine-aldehyde dehydrogenase

Reaction: NADH + 2 H(+) + glycine betaine = betaine aldehyde + NAD(+) + H2O
Mass and charge balanced.
Compounds:
- NADH (MNXM10; chebi:57945), C21H27N7O14P2, charge -2, SMILES NC(=O)C1=CN([C@@H]2O[C@H](COP(=O)([O-])OP(=O)([O-])OC[C@H]3O[C@@H](N4C=NC5=C4N=CN=C5N)[C@H](O)[C@@H]3O)[C@@H](O)[C@H]2O)C=CC1
- H(+) (MNXM1; mnx:PROTON), H, charge 1, SMILES [H+]
- glycine betaine (MNXM289; chebi:17750), C5H11NO2, charge 0, SMILES C[N+](C)(C)CC(=O)[O-]
- betaine aldehyde (MNXM457; chebi:15710), C5H12NO, charge 1, SMILES C[N+](C)(C)CC=O
- NAD(+) (MNXM8; chebi:57540), C21H26N7O14P2, charge -1, SMILES NC(=O)C1=CC=C[N+]([C@@H]2O[C@H](COP(=O)([O-])OP(=O)([O-])OC[C@H]3O[C@@H](N4C=NC5=C4N=CN=C5N)[C@H](O)[C@@H]3O)[C@@H](O)[C@H]2O)=C1
- H2O (WATER; mnx:WATER), H2O, charge 0, SMILES [H]O[H]
EC numbers: 1.2.1.19 (aminobutyraldehyde dehydrogenase); 1.2.1.3 (aldehyde dehydrogenase (NAD(+))); 1.2.1.8 (betaine-aldehyde dehydrogenase)

The same reaction in each source database:
- BiGG BETALDHx (Betaine-aldehyde dehydrogenase): Glycine betaine + 2 H+ + Nicotinamide adenine dinucleotide - reduced = Betaine aldehyde + H2O H2O + Nicotinamide adenine dinucleotide
- BiGG BETALDHxm (Betaine-aldehyde dehydrogenase, mitochondrial): 2 H+ + Nicotinamide adenine dinucleotide - reduced + Glycine betaine = H2O H2O + Nicotinamide adenine dinucleotide + Betaine aldehyde
- KEGG R02565 (p-cumic alcohol:NAD+ oxidoreductase): Betaine aldehyde + NAD+ + H2O <=> Betaine + NADH + 2 H+
- MetaCyc BADH-RXN: betaine aldehyde + NAD+ + H2O <=> 2 H+ + glycine betaine + NADH
- Rhea 15305: betaine aldehyde + NAD(+) + H2O = glycine betaine + NADH + 2 H(+)
- SABIO-RK 2478: NAD+ + H2O + Betaine aldehyde = NADH + H+ + Betaine
- ModelSEED rxn01867 (p-cumic alcohol:NAD+ oxidoreductase; BetB; Betaine-aldehyde dehydrogenase; R02565; betaine aldehyde dehydrogenase; betaine aldehyde oxidase; betaine-aldehyde dehydrogenase; betaine-aldehyde:NAD+ oxidoreductase): H2O + NAD + Betaine aldehyde = NADH + 2 H+ + BET
- ModelSEED rxn19217 (BADH; BADH-RXN.d; BetB; Betaine-aldehyde dehydrogenase; betaine aldehyde dehydrogenase; betaine aldehyde oxidase; betaine-aldehyde dehydrogenase; betaine-aldehyde:NAD+ oxidoreductase; p-cumic alcohol:NAD+ oxidoreductase): H2O + NAD + Betaine aldehyde = NADH + 2 H+ + BET
- ModelSEED rxn19218 (BADH; BADH-RXN.p; BetB; Betaine-aldehyde dehydrogenase; betaine aldehyde dehydrogenase; betaine aldehyde oxidase; betaine-aldehyde dehydrogenase; betaine-aldehyde:NAD+ oxidoreductase; p-cumic alcohol:NAD+ oxidoreductase): H2O + NAD + Betaine aldehyde = NADH + 2 H+ + BET
- ModelSEED rxn19219 (BADH; BADH-RXN.x; BetB; Betaine-aldehyde dehydrogenase; betaine aldehyde dehydrogenase; betaine aldehyde oxidase; betaine-aldehyde dehydrogenase; betaine-aldehyde:NAD+ oxidoreductase; p-cumic alcohol:NAD+ oxidoreductase): H2O + NAD + Betaine aldehyde = NADH + 2 H+ + BET
- ModelSEED rxn27728 (Betaine-aldehyde dehydrogenase; BADH-RXN.m; BetB; betaine aldehyde dehydrogenase; betaine aldehyde oxidase; betaine-aldehyde dehydrogenase; betaine-aldehyde:NAD+ oxidoreductase; p-cumic alcohol:NAD+ oxidoreductase): H2O + NAD + Betaine aldehyde = NADH + 2 H+ + BET
- VMH BETALDHx: Water + Nicotinamide adenine dinucleotide + betaine aldehyde => 2 h + Nicotinamide adenine dinucleotide - reduced + glycine betaine
- VMH BETALDHxm: Water + Nicotinamide adenine dinucleotide + betaine aldehyde => 2 h + Nicotinamide adenine dinucleotide - reduced + glycine betaine
- VMH r0552: Water + Nicotinamide adenine dinucleotide + betaine aldehyde => 2 h + Nicotinamide adenine dinucleotide - reduced + glycine betaine
